Organism: Cricetulus griseus
Source: PhosphoSitePlus regulatory sites

Modified sites with a known effect (1):
- S55 phosphorylation: MERDRRVsGVNRYYV | domain MWFE | function: enzymatic activity, induced | note: S55 contributes to complex assembly and enzymatic activation. | PMID 17931954

Protein: Ndufa1 (NADH:ubiquinone oxidoreductase subunit A1)
Protein type: EC 1.6.5.3; EC 1.6.99.3; Energy Metabolism - oxidative phosphorylation; Membrane protein, integral; Mitochondrial; Oxidoreductase
UniProt: Q9WU08
